Reaction: CTP + D-Ribose 5-phosphate <-> CMP + 5-Phospho-alpha-D-ribose 1-diphosphate (SABIO-RK)

Spinacia oleracea: ribose-phosphate diphosphokinase (EC 2.7.6.1), PRS4 (Q9XGA1). Source: Implications of secondary structure prediction and amino acid sequence comparison of class I and class II phosphoribosyl diphosphate synthases on catalysis, regulation, and quaternary structure (PMID 11604537).
  - CTP + D-Ribose 5-phosphate => 5-Phospho-alpha-D-ribose 1-diphosphate + CMP; activated by Mg2+; rate law Michaelis-Menten; recombinant; pH 7.6, 37 °C; Km(CTP) 0.00068 ± 0.00013 M, concentration(D-Ribose 5-phosphate) 0.003 M, concentration(Mg2+) 0.01 M, Vmax 7e-05 ± 3.333e-06 mol s^-1 g^-1, concentration(CTP) 0.000125 to 0.008 M